Rhox5 (MGI:MGI:97538)
GO-CAM causal activity model. Organism: Mus musculus.

Annotated activities:
- Rhox5 has DNA-binding transcription activator activity, RNA polymerase II-specific; input Rhox8; occurs in granulosa cell [direct assay: PMID 23536368]
- Rhox5 acts causally upstream of or within negative regulation of transcription by RNA polymerase II (occurs in testis; input Unc5c) [mutant phenotype: PMID 18077458]
- Rhox5 acts causally upstream of or within flagellated sperm motility [mutant phenotype: PMID 15707895]
- Rhox5 acts causally upstream of or within ectopic germ cell programmed cell death [mutant phenotype: PMID 15707895]
- Rhox5 acts causally upstream of or within positive regulation of DNA-templated transcription (occurs in granulosa cell; input Rhox8) [mutant phenotype: PMID 23536368]
- Rhox5 acts causally upstream of or within negative regulation of transcription by RNA polymerase II [direct assay: PMID 18077458]
Other statements:
- Rhox5 (located in chromatin) [curator inference: PMID 23536368]
- Rhox5 (located in cytoplasm (part of germ cell of testis)) [direct assay: PMID 9769172]
- Rhox5 (located in nucleus (part of parietal endoderm)) [direct assay: PMID 9175728]
- Rhox5 (located in nucleus (part of primordial germ cell of gonad)) [direct assay: PMID 9769172]
- Rhox5 (located in nucleus (part of testis; part of Sertoli cell)) [direct assay: PMID 25972016]
- Rhox5 (located in nucleus) [direct assay: PMID 7958444]
- nucleus (part of testis) [direct assay: PMID 9537288]